# 2,3-epoxybenzoyl-CoA dihydrolase
EC 4.1.2.44
Class: Lyases > Carbon-carbon lyases > Aldehyde-lyases
Systematic name: 2,3-epoxy-2,3-dihydrobenzoyl-CoA (3Z)-6-oxohex-3-enoyl-CoA-lyase (formate-forming)
Also called: 2,3-dihydro-2,3-dihydroxybenzoyl-CoA lyase/hydrolase (deformylating); BoxC; dihydrodiol transforming enzyme; benzoyl-CoA oxidation component C; 2,3-dihydro-2,3-dihydroxybenzoyl-CoA 3,4-didehydroadipyl-CoA semialdehyde-lyase (formate-forming); benzoyl-CoA-dihydrodiol lyase (incorrect); 2,3-dihydro-2,3-dihydroxybenzoyl-CoA 3,4-didehydroadipyl-CoA-semialdehyde-lyase (formate-forming)

Reaction
2,3-epoxy-2,3-dihydrobenzoyl-CoA + 2 H2O = (3Z)-6-oxohex-3-enoyl-CoA + formate

Reactions in KEGG
2,3-Epoxy-2,3-dihydrobenzoyl-CoA + 2 H2O <=> 3,4-Didehydroadipyl-CoA semialdehyde + Formate (R09556)

Substrates
2,3-epoxy-2,3-dihydrobenzoyl-CoA; H2O

Products
(3Z)-6-oxohex-3-enoyl-CoA; formate

Pathways
Benzoate degradation (map00362)

Comment
The enzyme is involved in the aerobic benzoyl-CoA catabolic pathway of the bacterium Azoarcus evansii. The enzyme converts 2,3-epoxy-2,3-dihydrobenzoyl-CoA to its oxepin form prior to the ring-opening and the formation of a dialdehyde intermediate.

Orthologs
benzoyl-CoA-dihydrodiol lyase (boxC, K15513)

History
EC 4.1.2.44 created 2010, modified 2015

References
Gescher J et al. Aerobic benzoyl-CoA catabolic pathway in Azoarcus evansii: studies on the non-oxygenolytic ring cleavage enzyme. Mol Microbiol 56:1586-600 (2005) PMID:15916608
Rather LJ et al. Coenzyme A-dependent aerobic metabolism of benzoate via epoxide formation. J Biol Chem 285:20615-24 (2010) PMID:20452977
